DMRT1 (doublesex and mab-3 related transcription factor 1)
Homo sapiens, CollecTRI

Content: signed transcription factor to target gene interactions collected from curated and text-mined resources

Activated targets (1):
- SOHLH1 (spermatogenesis and oogenesis specific basic helix-loop-helix 1): GEREDB; PMID 20951351

Repressed targets (1):
- STRA8 (stimulated by retinoic acid 8): ExTRI, GEREDB; PMID 20951351, 21621532

Targets with no sign in the literature, counted as activated by default (7):
- CYP11B2 (cytochrome P450 family 11 subfamily B member 2): ExTRI; PMID 22337331
- CYP19A1 (cytochrome P450 family 19 subfamily A member 1): ExTRI; PMID 20056824
- DMRT1 (doublesex and mab-3 related transcription factor 1): ExTRI; PMID 15981199, 16825170, 19264703
- HSD3B2 (hydroxy-delta-5-steroid dehydrogenase, 3 beta- and steroid delta-isomerase 2): ExTRI; PMID 22337331
- NR5A1 (nuclear receptor subfamily 5 group A member 1): ExTRI; PMID 20056824
- PRG4 (proteoglycan 4): ExTRI; PMID 18852456
- SLC11A2 (solute carrier family 11 member 2): ExTRI; PMID 20945371, 23177986
